Organism: Homo sapiens
Source: CORUM
Purification: electron microscopy
Reference: PMID 36075933

Subunits (3):
- ATP1A3 (ATPase Na+/K+ transporting subunit alpha 3): Sodium/potassium-transporting ATPase subunit alpha-3
- ATP1B1 (ATPase Na+/K+ transporting subunit beta 1): Sodium/potassium-transporting ATPase subunit beta-1
- FXYD6 (FXYD domain containing ion transport regulator 6): FXYD domain-containing ion transport regulator 6

Complex: ATP1A3-ATP1B1-FXYD6 complex
The sodium/potassium-ATPase (NKA) is the enzyme that establishes gradients of sodium and potassium across the plasma membrane. NKA activity is tightly regulated for different physiological contexts through interactions with single-span transmembrane peptides, the FXYD proteins. FXYD proteins provide tissue-specific modulation of Na+/K+-ATPase transport activity (PMID: 33231612).
Functions: sodium channel regulator activity; regulation of sodium ion transmembrane transport
